Guanine nucleotide-binding protein gamma-beta

Organism: Homo sapiens

Reactions it takes part in
5-hydroxytryptamine receptor 4 + Guanosine triphosphate => 5-hydroxytryptamine receptor 4 + Guanosine diphosphate + Guanine nucleotide-binding protein gamma-beta + Guanine nucleotide-binding protein alpha; catalysed by Guanine nucleotide-binding protein alpha-beta-gamma

Subunits
Guanine nucleotide-binding protein G(T) subunit gamma-T1 (GNGT1, UniProt P63211). Guanine nucleotide-binding proteins (G proteins) are involved as a modulator or transducer in various transmembrane signaling systems. The beta and gamma chains are required for the GTPase activity, for replacement of GDP by GTP, and for G protein-effector interaction.
Guanine nucleotide-binding protein G(I)/G(S)/G(T) subunit beta-1 (GNB1, UniProt P62873). Guanine nucleotide-binding proteins (G proteins) are involved as a modulator or transducer in various transmembrane signaling systems. The beta and gamma chains are required for the GTPase activity, for replacement of GDP by GTP, and for G protein-effector interaction.